Organism: Rattus norvegicus (Rat)

Member: Leukotriene C4 synthase, gene Ltc4s, UniProt Q925U2, EC 4.4.1.20, 2.5.1.-
  leukotriene A4 + glutathione => leukotriene C4 [RHEA:17617] PMID:12445492
  (13S,14S)-epoxy-(4Z,7Z,9E,11E,16Z,19Z)-docosahexaenoate + glutathione => (13R)-S-glutathionyl-(14S)-hydroxy-(4Z,7Z,9E,11E,16Z,19Z)-docosahexaenoate [RHEA:53508]
  Regulation: Inhibited by MK886.
  Location: Nucleus outer membrane; Multi-pass membrane protein. Endoplasmic reticulum membrane; Multi-pass membrane protein. Nucleus membrane; Multi-pass membrane protein
  Evidence for the pathway: by similarity
Member: Phospholipase A2 group V, gene Pla2g5, UniProt P51433, EC 3.1.1.4
  a 1,2-diacyl-sn-glycero-3-phosphocholine + H2O => a 1-acyl-sn-glycero-3-phosphocholine + a fatty acid + H(+) [RHEA:15801]
  1-hexadecanoyl-2-(9Z-octadecenoyl)-sn-glycero-3-phosphocholine + H2O => 1-hexadecanoyl-sn-glycero-3-phosphocholine + (9Z)-octadecenoate + H(+) [RHEA:38779]
  1-hexadecanoyl-2-(5Z,8Z,11Z,14Z-eicosatetraenoyl)-sn-glycero-3-phosphocholine + H2O => 1-hexadecanoyl-sn-glycero-3-phosphocholine + (5Z,8Z,11Z,14Z)-eicosatetraenoate + H(+) [RHEA:40427]
  1-hexadecanoyl-2-(9Z,12Z-octadecadienoyl)-sn-glycero-3-phosphoethanolamine + H2O => 1-hexadecanoyl-sn-glycero-3-phosphoethanolamine + (9Z,12Z)-octadecadienoate + H(+) [RHEA:40815]
  1-hexadecanoyl-2-(5Z,8Z,11Z,14Z-eicosatetraenoyl)-sn-glycero-3-phosphoethanolamine + H2O => 1-hexadecanoyl-sn-glycero-3-phosphoethanolamine + (5Z,8Z,11Z,14Z)-eicosatetraenoate + H(+) [RHEA:40431]
  1-octadecanoyl-2-(5Z,8Z,11Z,14Z-eicosatetraenoyl)-sn-glycero-3-phospho-(1D-myo-inositol) + H2O => 1-octadecanoyl-sn-glycero-3-phospho-(1D-myo-inositol) + (5Z,8Z,11Z,14Z)-eicosatetraenoate + H(+) [RHEA:41215]
  1-hexadecanoyl-2-(9Z-octadecenoyl)-sn-glycero-3-phosphoglycerol + H2O => 1-hexadecanoyl-sn-glycero-3-phosphoglycerol + (9Z)-octadecenoate + H(+) [RHEA:44524]
  N-hexadecanoyl-1,2-di-(9Z-octadecenoyl)-sn-glycero-3-phosphoethanolamine + H2O => N-hexadecanoyl-1-(9Z-octadecenoyl)-sn-glycero-3-phosphoethanolamine + (9Z)-octadecenoate + H(+) [RHEA:45424]
  1'-[1,2-di-(9Z-octadecenoyl)-sn-glycero-3-phospho]-3'-[1-(9Z-octadecenoyl)-sn-glycero-3-phospho]-glycerol + H2O => 1',3'-bis-[1-(9Z-octadecenoyl)-sn-glycero-3-phospho]-glycerol + (9Z)-octadecenoate + H(+) [RHEA:40467]
  1',3'-bis[1,2-di-(9Z-octadecenoyl)-sn-glycero-3-phospho]-glycerol + H2O => 1'-[1,2-di-(9Z-octadecenoyl)-sn-glycero-3-phospho]-3'-[1-(9Z-octadecenoyl)-sn-glycero-3-phospho]-glycerol + (9Z)-octadecenoate + H(+) [RHEA:40463]
  Cofactors: Ca(2+)
  Location: Secreted. Cell membrane. Cytoplasmic vesicle, phagosome. Recycling endosome. Golgi apparatus, cis-Golgi network. Golgi apparatus, trans-Golgi network
  Evidence for the pathway: by similarity

Pathway: leukotriene C4 biosynthesis (lipid metabolism) in Rattus norvegicus (Rat).
